LSM1-7 complex
Organism: Homo sapiens
Complex Portal accession: CPX-26554
Assembly: Heteroheptamer

LSM1-7 is a complex conserved in all eukaryotes and has similar function to the homohexamer Hfq in bacteria. It is an important part of cytoplasmic mRNA degradation. It preferentially binds oligo-adenylated (but not poly-A) mRNAs at their 3'-end and promotes decapping at the 5'-end thereby directing the mRNA for degradation through the 5' to 3' pathway.

Properties: LSM1 and LSM8 (O95777) are mutually exclusive and determine both the subcellular location of the complexes as well as their function. LSM1 does not bind to the U6 snRNA and its deletion is not thought to effect splicing efficiency. LSM1-7 proteins are arranged in a thick doughnut-shape complex, which binds mRNAs containing oligo-A tracts of 6 or more nucleotides (oligoadenilated) at its 3' terminal end with high affinity.

Gene Ontology: cytoplasm (GO:0005737); deadenylation-dependent decapping of nuclear-transcribed mRNA (GO:0000290); mRNA 3'-UTR binding (GO:0003730)

Components:
1. LSM1 (U6 snRNA-associated Sm-like protein LSm1, UniProt O15116), 1 copy
2. LSM3 (U6 snRNA-associated Sm-like protein LSm3, UniProt P62310), 1 copy
3. LSM6 (U6 snRNA-associated Sm-like protein LSm6, UniProt P62312), 1 copy
4. LSM7 (U6 snRNA-associated Sm-like protein LSm7, UniProt Q9UK45), 1 copy
5. LSM2 (U6 snRNA-associated Sm-like protein LSm2, UniProt Q9Y333), 1 copy
6. LSM5 (U6 snRNA-associated Sm-like protein LSm5, UniProt Q9Y4Y9), 1 copy
7. LSM4 (U6 snRNA-associated Sm-like protein LSm4, UniProt Q9Y4Z0), 1 copy

Reactome: R-HSA-430001
Evidence: physical interaction evidence used in manual assertion (ECO:0000353); intact:EBI-15795365
References: PMID 32518066, PMID 30873189, PMID 24139796